(25S)-3alpha,7alpha,12alpha-Trihydroxy-5beta-cholestan-26-oyl-CoA
KEGG compound C17343

Properties:
- Formula: C48H80N7O20P3S
- Exact mass: 1199.4392
- Mol weight: 1200.17

Reactions:
- (25R)-3alpha,7alpha,12alpha-Trihydroxy-5beta-cholestan-26-oyl-CoA <=> (25S)-3alpha,7alpha,12alpha-Trihydroxy-5beta-cholestan-26-oyl-CoA (R08734, EC 5.1.99.4)
- (25S)-3alpha,7alpha,12alpha-Trihydroxy-5beta-cholestan-26-oyl-CoA + Acceptor <=> (24E)-3alpha,7alpha,12alpha-Trihydroxy-5beta-cholest-24-enoyl-CoA + Reduced acceptor (R08735, EC 1.17.99.3)

Pathways:
- Primary bile acid biosynthesis (map00120)
- Metabolic pathways (map01100)

Modules:
- Bile acid biosynthesis, cholesterol => cholate/chenodeoxycholate (M00104)
- beta-Oxidation, peroxisome, tri/dihydroxycholestanoyl-CoA => choloyl/chenodeoxycholoyl-CoA (M00862)

Classification:
- Lipids > ST  Sterol lipids > ST04 Bile acids and derivatives > ST0403 C27 bile acids, alcohols, and derivatives

Cross-references:
- PubChem: 96023700
- LIPIDMAPS: LMST04030233
- NIKKAJI: J2.806.271K
